Equation: protodeoxyviolaceinate + NADH + O2 + H(+) = protoviolaceinate + NAD(+) + H2O
Left side:
- protodeoxyviolaceinate: CHEBI:90907; formula C21H14N3O2, charge -1; SMILES O=C([O-])c1[nH]c(-c2c[nH]c3ccccc23)cc1-c1c[nH]c2ccccc12
- NADH [NADH(2−)]: CHEBI:57945; formula C21H27N7O14P2, charge -2; SMILES NC(=O)C1=CN([C@@H]2O[C@H](COP(=O)([O-])OP(=O)([O-])OC[C@H]3O[C@@H](n4cnc5c(N)ncnc54)[C@H](O)[C@@H]3O)[C@@H](O)[C@H]2O)C=CC1
- O2 [dioxygen]: CHEBI:15379; formula O2, charge 0; SMILES O=O
- H(+) [hydron]: CHEBI:15378; formula H, charge 1; SMILES [H+]
Right side:
- protoviolaceinate: CHEBI:90898; formula C21H14N3O3, charge -1; SMILES O=C([O-])c1[nH]c(-c2c[nH]c3ccc(O)cc23)cc1-c1c[nH]c2ccccc12
- NAD(+) [NAD(1−)]: CHEBI:57540; formula C21H26N7O14P2, charge -1; SMILES NC(=O)c1ccc[n+]([C@@H]2O[C@H](COP(=O)([O-])OP(=O)([O-])OC[C@H]3O[C@@H](n4cnc5c(N)ncnc54)[C@H](O)[C@@H]3O)[C@@H](O)[C@H]2O)c1
- H2O [water]: CHEBI:15377; formula H2O, charge 0; SMILES O
Reaction SMILES (left to right): O=C([O-])C1=C(C2=CNC3=C2C=CC=C3)C=C(C2=CNC3=C2C=CC=C3)N1.NC(=O)C1=CN([C@@H]2O[C@H](COP(=O)([O-])OP(=O)([O-])OC[C@H]3O[C@@H](N4C=NC5=C4N=CN=C5N)[C@H](O)[C@@H]3O)[C@@H](O)[C@H]2O)C=CC1.O=O.[H+]>>O=C([O-])C1=C(C2=CNC3=C2C=CC=C3)C=C(C2=CNC3=C2C=C(O)C=C3)N1.NC(=O)C1=CC=C[N+]([C@@H]2O[C@H](COP(=O)([O-])OP(=O)([O-])OC[C@H]3O[C@@H](N4C=NC5=C4N=CN=C5N)[C@H](O)[C@@H]3O)[C@@H](O)[C@H]2O)=C1.[H]O[H]
Status: approved, chemically balanced.

Enzymes curated in Swiss-Prot (1 proteins, 1 organisms):
- Chromobacterium violaceum (strain ATCC 12472 / DSM 30191 / JCM 1249 / CCUG 213 / NBRC 12614 / NCIMB 9131 / NCTC 9757 / MK): vioD (Q9S3U8; experimental; PMID:17176066, PMID:17925955)

Literature: PMID:21779844, PMID:17176066, PMID:17925955

Enzyme classification: EC 1.14.13.217, protodeoxyviolaceinate monooxygenase
Cross-references: MetaCyc RXN-13341; KEGG R11158
Comment: RHEA:49372 part of RHEA:49752
Rhea entry RHEA:49372.
